Candidate Homo sapiens genes, from OCR of the figure and alias matching: MIR17HG, MDM2, IPO11, ITGA1

Caption: The predicted downstream pathway of MIR17HG. The red circle is lncRNA, the purple rectangle is miRNA, and the green diamond is the target gene. This suggests that MIR17HG regulates MDM2, IPO11, and ITGA1 via hsa‐mir‐452‐5p and hsa‐mir‐455‐5p
Paper: Bioinformatics analysis proposes a possible role for long noncoding RNA MIR17HG in retinoblastoma. Zijin Wang, et al. Cancer Rep (Hoboken). 2024 Feb;7(2). PMC10864729, F6
Pathway figure: Predicted downstream pathway of MIR17HG
